Clinical implications of the interaction between PD-1/PD-L1 and PI3K/AKT/mTOR pathway in progression and treatment of non-small cell lung cancer
Clinical implications of the interaction between PD-1/PD-L1 and PI3K/AKT/mTOR pathway in progression and treatment of non-small cell lung cancer. Zihan Quan, et al. J Cancer. 2022;13(13):3434-3443. PMC9608206, F2

PI3K/AKT/mTOR pathway regulating PD-L1 expression. PD-L1 expression is regulated by the PI3K/AKT/mTOR pathway, which controls numerous cell processes including PD-L1 translation and post-transcription. Arrows mean activation, and bars mean inhibition. While dotted lines represent PD-L1 expression and solid lines represent PI3K pathway functions. Phosphatidylinositol 3-kinases (PI3K) is activated by various factors including growth factor receptor tyrosine kinases. PI3K promotes phosphatidylinositol 4, 5-bisphosphate (PIP2) to generate phosphatidylinositol 3, 4, 5-trisphosphate (PIP3), and then activates Protein Kinase B (AKT). AKT mediated PD-L1 regulation is divided into two parts, activating β-catenin and activating the mechanistic target of rapamycin complex 1(mTORC1). β-catenin enhances PD-L1 expression by activating T-cell factor/lymphoid enhancing factor (TCF/LEF) and combining with the PD-L1 promoter. mTORC1 regulates PD-L1 promoter through signal transducer and activator of transcription 3(STAT3), mammalian target of rapamycin (NF-κB), and Myc, activated by beta-transducin repeat-containing protein (β-TrCP) and ribosomal protein S6 kinase beta-1(S6K1) mediated by MAX interactor 1(Mxi1) degradation. Also, mTOC1 induces ribosome biogenesis by promoting p70 protein S6 kinase beta-1(p70S6K1) and inhibiting eukaryotic translation initiation factor 4E-binding protein 1(4E-BP1). Both ways upregulate eukaryotic translation initiation factor 4E (elF4E), which promotes PD-L1 mRNA translation.

Text mining of the figure suggests these Homo sapiens genes: PTEN, CTNNB1, MXI1, STAT3, MYC, EIF4E
Text mining of the figure suggests these Mus musculus genes: Pten, Ctnnb1, Mxi1, Stat3, Myc, Eif4e
